GLI2: pathway-derived functional interactions
Reactome functional interaction network. Organism: Homo sapiens.

GLI2 acts on [catalysis, shared input] RPS27A, UBA52, UBB, UBC.
GLI2 acts on [expression control] BCL2, FOXA2, GLI1.
GLI2 is acted on by [activation, catalysis] BTRC, CSNK1A1, GSK3B, PRKACA.
GLI2 is acted on by [activation] AKT1, ARRB2, CDON, CSNK1D, CSNK1E, CSNK1G1, CSNK1G2, CSNK1G3, DYNC2H1, DZIP1, EVC, EVC2, FUZ, IFT122, IFT172, IFT52, IFT57, IFT88, INTU, KIF3A, KIF7, MAP2K1, MKS1, OFD1, PRKCD, RPGRIP1L, SHH, SMO, STK36, TTC21B.
GLI2 is acted on by [catalysis, same complex, shared input] RBX1.
GLI2 is acted on by [catalysis] ADRM1, CUL1, PRKACB, PRKACG, PSMA1, PSMA2, PSMA3, PSMA4, PSMA5, PSMA6, PSMA7, PSMB1, PSMB2, PSMB3, PSMB4, PSMB5, PSMB6, PSMB7, PSMC1, PSMC2, PSMC3, PSMC4, PSMC5, PSMC6, PSMD1, PSMD11, PSMD12, PSMD13, PSMD14, PSMD2, PSMD3, PSMD6, PSMD7, PSMD8, SEM1, SKP1, ULK3.
GLI2 is functionally linked, without direction, to [same complex, shared input] CDC73, CUL3, RUNX2, SPOP, SUFU.
GLI2 is inhibited by (-) [inhibition] RAB23.